Curated chemical-gene interactions, Comparative Toxicogenomics Database
Organism: Cervus elaphus

Effects on cell and tissue processes:
- [Industrial Waste results in decreased inorganic ion homeostasis] which results in increased abundance of the compound, in Spleen (PMID 23344983)
- [Industrial Waste results in decreased inorganic ion homeostasis] which results in increased abundance of the compound, in Liver (PMID 23344983)
- [Industrial Waste results in decreased inorganic ion homeostasis] which results in increased abundance of the compound, in Bone and Bones (PMID 23344983)
- [Industrial Waste affects metal ion homeostasis] which results in increased abundance of the compound, in Liver (PMID 21550099)
- [Industrial Waste affects metal ion homeostasis] which results in increased abundance of the compound, in Bone and Bones (PMID 21550099)

Compound: Lead (MeSH D007854)
